Reaction: S-adenosyl-L-homocysteine (MNXM1102167) + mitomycin B (MNXM1107810) + H(+) (MNXM1) = 7-demethylmitomycin B (MNXM1107806) + S-adenosyl-L-methionine (MNXM1363767)
Mass and charge balanced.

The same reaction in each source database:
- MetaCyc: S-adenosyl-L-methionine + 6-demethylmitomycin B => S-adenosyl-L-homocysteine + mitomycin B

Names: mitomycin 6-O-methyltransferase
EC numbers: 2.1.1.316 (mitomycin 6-O-methyltransferase)
Source identifiers: MetaCyc RXN-16272
MetaNetX MNXR192304
